# LPCAT1
Type: protein
Organism: Homo sapiens
Identifier: Q8NF37
Protein name: Lysophosphatidylcholine acyltransferase 1

Targets:
1. LPCAT1 up-regulates the quantity of 1,2-diacyl-sn-glycero-3-phosphocholine (chemical) by chemical modification. PMID 21498505
2. LPCAT1 up-regulates the quantity of coenzyme A(4-) (small molecule) by chemical modification. PMID 21498505
3. LPCAT1 down-regulates the quantity of 1-O-acyl-sn-glycero-3-phosphocholine (chemical) by chemical modification. PMID 21498505
4. LPCAT1 down-regulates the quantity of acyl-CoA(4-) (chemical) by chemical modification. PMID 21498505